neohesperidin dihydrochalcone
Homo sapiens, Comparative Toxicogenomics Database, MeSH C013613

Neohesperidin dihydrochalcone binds to protein:
- TAS1R3 (PMID 17935609)

Interactions in context:
- lactisole inhibits the reaction [neohesperidin dihydrochalcone results in increased activity of [TAS1R3 protein binds to TAS1R2 protein]] (PMID 17935609)
- neohesperidin dihydrochalcone results in increased activity of [TAS1R3 protein binds to TAS1R2 protein] (PMID 17935609)
- neohesperidin dihydrochalcone binds to and results in increased activity of TAS1R3 protein (PMID 20173092)

Effects on cell and tissue processes:
- neohesperidin dihydrochalcone inhibits the reaction [Carbon Tetrachloride results in increased reactive oxygen species metabolic process], in Hep G2 Cells (PMID 24530446)
